Mode of actions of antifungal drugs commonly used against invasive and systemic Aspergillus fumigatus infection ()
The Aspergillus fumigatus cell wall integrity signaling pathway: drug target, compensatory pathways, and virulence. Vito Valiante, et al. Front Microbiol. 2015;6:325. PMC4399325, F1

Mode of actions of antifungal drugs commonly used against invasive and systemic Aspergillus fumigatus infection (). (A) Polyenes (in this case amphotericin B) bind to sterols, forming pores in the cell membrane. The formation of these pores leads to increased membrane permeability. Additionally, amphotericin B induces the accumulation of reactive oxygen species (ROS), which have multiple toxic effects on fungal cells; (B) Azoles (in this case voriconazole) inhibit the ERG11 enzyme thereby blocking the ergosterol biosynthesis. ERG11 catalyses the formation of 4,4-dimethylcholesta-8,14,24-trienol from lanosterol. The lack of ergosterol and the subsequent accumulation of lanosterol, results in high toxicity for the cell; (C) Echinocandins (in this case caspofungin) inhibit the β-1,3-glucan synthesis. As a response to the reduction of glucan content there is an increase in chitin biosynthesis.
